Automatic matches of the figure's words to Homo sapiens gene names (unchecked): MMAA, MCEE, MMAB, CBL, MMADHC, MMACHC
Automatic matches of the figure's words to Mus musculus gene names (unchecked): Mmaa, Mcee, Mmab, Cbl, Mmadhc, Mmachc

Caption: Pathway of cellular processing of cobalamin (OH-cbl) and location of main enzyme defects in the pathway leading to methylmalonic acidemias and cobalamin metabolic disorders.
Paper: Enamel Defects and Salivary Methylmalonate in Methylmalonic Acidemia. CW Bassim, et al. Oral Dis. ;15(3):196-205. PMC2756058, F1
Pathway figure: Pathway of cellular processing of cobalamin (OH-cbl) and location of main enzyme defects in the pathway leading to methylmalonic acidemias and cobalamin metabolic disorders
